Enzyme: N-acetylgalactosaminyl-proteoglycan 3-beta-glucuronosyltransferase
EC 2.4.1.226
Class: Transferases > Glycosyltransferases > Hexosyltransferases
Systematic name: UDP-alpha-D-glucuronate:[protein]-3-O-(beta-D-GalNAc-(1->4)-beta-D-GlcA-(1->3)-beta-D-Gal-(1->3)-beta-D-Gal-(1->4)-beta-D-Xyl)-L-serine = UDP + [protein]-3-O-(beta-D-GlcA-(1->3)-beta-D-GalNAc-(1->4)-beta-D-GlcA-(1->3)-beta-D-Gal-(1->3)-beta-D-Gal-(1->4)-beta-D-Xyl)-L-serine 3-beta-glucuronosyltransferase (configuration-inverting)
Also called: chondroitin glucuronyltransferase II; alpha-D-glucuronate:N-acetyl-beta-D-galactosaminyl-(1->4)-beta-D-glucuronosyl-proteoglycan 3-beta-glucuronosyltransferase; UDP-alpha-D-glucuronate:N-acetyl-beta-D-galactosaminyl-(1->4)-beta-D-glucuronosyl-proteoglycan 3-beta-glucuronosyltransferase

Reaction:
* (1) UDP-alpha-D-glucuronate + [protein]-3-O-(beta-D-GalNAc-(1->4)-beta-D-GlcA-(1->3)-beta-D-Gal-(1->3)-beta-D-Gal-(1->4)-beta-D-Xyl)-L-serine = UDP + [protein]-3-O-(beta-D-GlcA-(1->3)-beta-D-GalNAc-(1->4)-beta-D-GlcA-(1->3)-beta-D-Gal-(1->3)-beta-D-Gal-(1->4)-beta-D-Xyl)-L-serine
* (2) UDP-alpha-D-glucuronate + [protein]-3-O-([beta-D-GalNAc-(1->4)-beta-D-GlcA-(1->3)]n-beta-D-GalNAc-(1->4)-beta-D-GlcA-(1->3)-beta-D-Gal-(1->3)-beta-D-Gal-(1->4)-beta-D-Xyl)-L-serine = UDP + [protein]-3-O-(beta-D-GlcA-(1->3)-[beta-D-GalNAc-(1->4)-beta-D-GlcA-(1->3)]n-beta-D-GalNAc-(1->4)-beta-D-GlcA-(1->3)-beta-D-Gal-(1->3)-beta-D-Gal-(1->4)-beta-D-Xyl)-L-serine

Reactions in KEGG:
* UDP-D-glucuronate + G00160 <=> UDP + G00180 (R05933)
* UDP-glucuronate + N-Acetyl-beta-D-galactosaminyl-(1->4)-beta-D-glucuronosylproteoglycan <=> UDP + beta-D-Glucuronosyl-(1->3)-N-acetyl-beta-D-galactosaminyl-(1->4)-beta-D-glucuronosylproteoglycan (R07336)
* UDP-D-glucuronate + G00158 <=> UDP + G00159 (R05931)

Substrates:
* UDP-alpha-D-glucuronate; [protein]-3-O-(beta-D-GalNAc-(1->4)-beta-D-GlcA-(1->3)-beta-D-Gal-(1->3)-beta-D-Gal-(1->4)-beta-D-Xyl)-L-serine; [protein]-3-O-([beta-D-GalNAc-(1->4)-beta-D-GlcA-(1->3)]n-beta-D-GalNAc-(1->4)-beta-D-GlcA-(1->3)-beta-D-Gal-(1->3)-beta-D-Gal-(1->4)-beta-D-Xyl)-L-serine

Products:
* UDP; [protein]-3-O-(beta-D-GlcA-(1->3)-beta-D-GalNAc-(1->4)-beta-D-GlcA-(1->3)-beta-D-Gal-(1->3)-beta-D-Gal-(1->4)-beta-D-Xyl)-L-serine; [protein]-3-O-(beta-D-GlcA-(1->3)-[beta-D-GalNAc-(1->4)-beta-D-GlcA-(1->3)]n-beta-D-GalNAc-(1->4)-beta-D-GlcA-(1->3)-beta-D-Gal-(1->3)-beta-D-Gal-(1->4)-beta-D-Xyl)-L-serine

Pathways:
* Glycosaminoglycan biosynthesis - chondroitin sulfate / dermatan sulfate (map00532)
* Metabolic pathways (map01100)

Comment:
* Involved in the biosynthesis of chondroitin and dermatan sulfate. The human chondroitin synthetase is a bifunctional glycosyltransferase, which has the 3-beta-glucuronosyltransferase and 4-beta-N-acetylgalactosaminyltransferase (EC 2.4.1.175) activities required for the synthesis of the chondroitin sulfate disaccharide repeats. Similar chondroitin synthase 'co-polymerases' can be found in Pasteurella multocida and Escherichia coli. There is also another human protein with apparently only the 3-beta-glucuronosyltransferase activity.

Orthologs:
* chondroitin sulfate synthase (CHSY, K13499): human CHSY1, CHSY3
* chondroitin synthase (fcbD, K13500)
* chondroitin polymerizing factor (CHPF, K00747): human CHPF
* chondroitin polymerizing factor 2 (CHPF2, K03419): human CHPF2

History:
* EC 2.4.1.226 created 2002, modified 2018

References:
* Kitagawa H et al. Molecular cloning and expression of a human chondroitin synthase. J Biol Chem 276:38721-6 (2001) PMID:11514575
* DeAngelis PL and Padgett-McCue AJ. Identification and molecular cloning of a chondroitin synthase from Pasteurella multocida type F. J Biol Chem 275:24124-9 (2000) PMID:10818104
* Ninomiya T et al. Molecular cloning and characterization of chondroitin polymerase from Escherichia coli strain K4. J Biol Chem 277:21567-75 (2002) PMID:11943778
* Gotoh M et al. Molecular cloning and characterization of a novel chondroitin sulfate glucuronyltransferase that transfers glucuronic acid to N-acetylgalactosamine. J Biol Chem 277:38179-88 (2002) PMID:12145278
